# photosystem II PsbZ protein
KEGG ortholog K02724
Symbol: psbZ

Pathways
  Photosynthesis (map00195)
  Metabolic pathways (map01100)

Functional classification
  KEGG Orthology (KO) > Brite Hierarchies > Protein families: metabolism > Photosynthesis proteins
  Photosynthesis proteins > Photosystem and electron transport system > Photosystem II (P680 chlorophyll a) [OT] > Other common subunits

Genes in model organisms
  Arabidopsis thaliana (thale cress): psbZ
  Oryza sativa japonica (Japanese rice): psbZ
  Synechocystis sp. PCC 6803: ycf9
